a medium-chain (3R)-hydroxyacyl-CoA = a medium-chain (2E)-enoyl-CoA + H2O
Rhea reaction RHEA:78867

Participants:
- a medium-chain (3R)-hydroxyacyl-CoA [medium-chain (R)-3-hydroxyacyl-CoA(4−)]: CHEBI:229603; formula C24H35N7O18P3SR, charge -4; SMILES *[C@@H](O)CC(=O)SCCNC(=O)CCNC(=O)[C@H](O)C(C)(C)COP(=O)([O-])OP(=O)([O-])OC[C@H]1O[C@@H](n2cnc3c(N)ncnc32)[C@H](O)[C@@H]1OP(=O)([O-])[O-]
- a medium-chain (2E)-enoyl-CoA [medium-chain 2,3-trans-enoyl CoA(4−)]: CHEBI:83726; formula C24H33N7O17P3SR, charge -4; SMILES */C=C/C(=O)SCCNC(=O)CCNC(=O)[C@H](O)C(C)(C)COP(=O)([O-])OP(=O)([O-])OC[C@H]1O[C@@H](n2cnc3c(N)ncnc32)[C@H](O)[C@@H]1OP(=O)([O-])[O-]
- H2O [water]: CHEBI:15377; formula H2O, charge 0; SMILES O
Reaction SMILES (left to right): *[C@@H](O)CC(=O)SCCNC(=O)CCNC(=O)[C@H](O)C(C)(C)COP(=O)([O-])OP(=O)([O-])OC[C@H]1O[C@@H](N2C=NC3=C2N=CN=C3N)[C@H](O)[C@@H]1OP(=O)([O-])[O-]>>*/C=C/C(=O)SCCNC(=O)CCNC(=O)[C@H](O)C(C)(C)COP(=O)([O-])OP(=O)([O-])OC[C@H]1O[C@@H](N2C=NC3=C2N=CN=C3N)[C@H](O)[C@@H]1OP(=O)([O-])[O-].[H]O[H]
Status: approved, chemically balanced.
Gene Ontology function: GO:0080023 (2E)-enoyl-CoA hydratase activity
Comment: Parent reaction
Specific form of: a (3R)-3-hydroxyacyl-CoA = a (2E)-enoyl-CoA + H2O (RHEA:26526)
General form of 3 reaction(s):
- (2E)-octenoyl-CoA + H2O = (3R)-hydroxyoctanoyl-CoA (RHEA:40187)
- (3R)-3-hydroxydodecanoyl-CoA = (2E)-dodecenoyl-CoA + H2O (RHEA:44024)
- (3R)-3-hydroxydecanoyl-CoA = (2E)-decenoyl-CoA + H2O (RHEA:45992)

Enzymes curated in Swiss-Prot (3 proteins, 3 organisms):
- Homo sapiens (Human): HSD17B4, Peroxisomal multifunctional enzyme type 2 (P51659; physiological direction right-to-left; experimental; PMID:10671535, PMID:9089413)
- Mus musculus (Mouse): Hsd17b4, Peroxisomal multifunctional enzyme type 2 (P51660; physiological direction right-to-left; by similarity)
- Rattus norvegicus (Rat): Hsd17b4, Peroxisomal multifunctional enzyme type 2 (P97852; physiological direction right-to-left; by similarity)
